Escherichia_coli_MG1655_HMOs (BioModels MODEL2405300001): Arginine and proline metabolism
Organism: Escherichia coli
37 reactions and 45 genes.
The model assigns no subsystems; reactions are grouped by the KEGG pathway of their KEGG reaction, so a group may be only a fragment of its pathway.

- N2-Acetyl-L-ornithine + H2O => Acetate + Ornithine in the cytosol. Acetylornithine deacetylase (EC 3.5.1.14, 3.5.1.16), encoded by NP_418392.1.
- Carbamoyl phosphate + Ornithine <=> L-Citrulline + H+ + Phosphate in the cytosol. Ornithine carbamoyltransferase (EC 2.1.3.3), encoded by NP_414807.1 or NP_418675.1 or YP_026185.1.
- L-Aspartate + ATP + L-Citrulline => AMP + N(omega)-(L-Arginino)succinate + H+ + Diphosphate in the cytosol. Argininosuccinate synthase (EC 6.3.4.5), encoded by NP_417640.1 or NP_418395.1.
- N(omega)-(L-Arginino)succinate <=> L-Arginine + Fumarate in the cytosol. Argininosuccinate lyase (EC 4.3.2.1), encoded by NP_417640.1 or NP_418395.1.
- L-Arginine + H+ => Agmatine + CO2 in the cytosol. Arginine decarboxylase (EC 4.1.1.19), encoded by NP_417413.1 or NP_418541.2.
- Agmatine + H2O => Putrescine + Urea in the cytosol. Agmatinase (EC 3.5.3.11), encoded by NP_417412.1.
- 2-Oxoglutarate + Putrescine => 4-Aminobutanal + L-Glutamate in the cytosol. Putrescine Transaminase (EC 2.6.1.29, 2.6.1.82), encoded by NP_417544.5.
- 4-Aminobutanal + H2O + Nicotinamide adenine dinucleotide => 4-Aminobutanoate + 2 H+ + Nicotinamide adenine dinucleotide - reduced in the cytosol. Aminobutyraldehyde dehydrogenase (EC 1.2.1.-, 1.2.1.19, 1.2.1.3), encoded by NP_415961.1.
- Acetyl-CoA + L-Glutamate => N-Acetyl-L-glutamate + Coenzyme A + H+ in the cytosol. N-acetylglutamate synthase (EC 2.3.1.1), encoded by NP_417295.1.
- N-Acetyl-L-glutamate + ATP => N-Acetyl-L-glutamyl 5-phosphate + ADP in the cytosol. Acetylglutamate kinase (EC 2.7.2.8), encoded by NP_418394.3.
- N-Acetyl-L-glutamate 5-semialdehyde + Nicotinamide adenine dinucleotide phosphate + Phosphate <=> N-Acetyl-L-glutamyl 5-phosphate + H+ + Nicotinamide adenine dinucleotide phosphate - reduced in the cytosol. N-acetyl-g-glutamyl-phosphate reductase (EC 1.2.1.38), encoded by NP_418393.1.
- N2-Acetyl-L-ornithine + 2-Oxoglutarate <=> N-Acetyl-L-glutamate 5-semialdehyde + L-Glutamate in the cytosol. Acetylornithine transaminase (EC 2.6.1.11), encoded by NP_415818.1 or NP_416262.1 or NP_417148.1 or NP_417818.1.
- ATP + L-Glutamate + Ammonium => ADP + L-Glutamine + H+ + Phosphate in the cytosol. Glutamine synthetase (EC 6.3.1.2), encoded by NP_415813.4 or NP_418306.1.
- L-Glutamine + H2O => L-Glutamate + Ammonium in the cytosol. Glutaminase (EC 1.4.1.13, 1.4.7.1, 3.5.1.2, 3.5.1.38, 4.3.3.6, 6.3.4.2, 6.3.5.2, 6.3.5.4, 6.3.5.5), encoded by NP_415018.1 or NP_416041.1 or NP_416326.1.
- ATP + L-Glutamate => ADP + L-Glutamate 5-phosphate in the cytosol. Glutamate 5-kinase (EC 2.7.2.11), encoded by NP_414777.1.
- L-Glutamate 5-phosphate + H+ + Nicotinamide adenine dinucleotide phosphate - reduced => L-Glutamate 5-semialdehyde + Nicotinamide adenine dinucleotide phosphate + Phosphate in the cytosol. Glutamate-5-semialdehyde dehydrogenase (EC 1.2.1.41), encoded by NP_414778.1.
- L-Glutamate 5-semialdehyde => 1-Pyrroline-5-carboxylate + H2O + H+ in the cytosol. L-glutamate 5-semialdehyde dehydratase (spontaneous), spontaneous (no gene).
- 1-Pyrroline-5-carboxylate + 2 H2O + Nicotinamide adenine dinucleotide => L-Glutamate + H+ + Nicotinamide adenine dinucleotide - reduced in the cytosol. 1-pyrroline-5-carboxylate dehydrogenase (EC 1.2.1.88, 1.5.1.12), encoded by NP_415534.1.
- L-Glutamate + H2O + Nicotinamide adenine dinucleotide <=> 2-Oxoglutarate + H+ + Nicotinamide adenine dinucleotide - reduced + Ammonium in the cytosol. Glutamate dehydrogenase  NAD (EC 1.4.1.2, 1.4.1.3, 1.4.1.4), encoded by NP_416275.1.
- L-Glutamate + H2O + Nicotinamide adenine dinucleotide phosphate <=> 2-Oxoglutarate + H+ + Nicotinamide adenine dinucleotide phosphate - reduced + Ammonium in the cytosol. Glutamate dehydrogenase (NADP) (EC 1.4.1.13, 1.4.1.3, 1.4.1.4), encoded by NP_416275.1 or (NP_417679.2 and NP_417680.1).
- 2-Oxoglutarate + N2-Succinyl-L-ornithine => L-Glutamate + N2-Succinyl-L-glutamate 5-semialdehyde in the cytosol. Succinylornithine transaminase (EC 2.6.1.81), encoded by NP_416262.1.
- H2O + Nicotinamide adenine dinucleotide + N2-Succinyl-L-glutamate 5-semialdehyde => 2 H+ + Nicotinamide adenine dinucleotide - reduced + N2-Succinyl-L-glutamate in the cytosol. Succinylglutamic semialdehyde dehydrogenase (EC 1.2.1.71), encoded by NP_416260.1.
- H2O + N2-Succinyl-L-glutamate => L-Glutamate + Succinate in the cytosol. Succinylglutamate desuccinylase (EC 3.5.1.96), encoded by NP_416258.1.
- 1-Pyrroline-5-carboxylate + 2 H+ + Nicotinamide adenine dinucleotide phosphate - reduced => Nicotinamide adenine dinucleotide phosphate + L-Proline in the cytosol. Pyrroline-5-carboxylate reductase (EC 1.5.1.2), encoded by NP_414920.1.
- Flavin adenine dinucleotide oxidized + L-Proline => 1-Pyrroline-5-carboxylate + Flavin adenine dinucleotide reduced + H+ in the cytosol. Proline dehydrogenase (EC 1.5.-.-, 1.5.99.8), encoded by NP_415534.1.
- S-Adenosylmethioninamine + Putrescine => 5-Methylthioadenosine + H+ + Spermidine in the cytosol. Spermidine synthase (EC 2.5.1.16), encoded by NP_414663.1.
- ATP + Bicarbonate + Urea <=> ADP + Allophanate + H+ + Phosphate in the cytosol. Urea carboxylase (EC 6.3.4.6), encoded by NP_415240.1.
- L-Arginine + Succinyl-CoA => Coenzyme A + H+ + N2-Succinyl-L-arginine in the cytosol. Arginine succinyltransferase (EC 2.3.1.109), encoded by NP_416261.1.
- 2 H2O + 2 H+ + N2-Succinyl-L-arginine => CO2 + 2 Ammonium + N2-Succinyl-L-ornithine in the cytosol. Succinylarginine dihydrolase (EC 3.5.3.23), encoded by NP_416259.1.
- Carbamoyl phosphate + L Ornithine <=> L-Citrulline + H+ + Phosphate in the cytosol. Ornithine carbamoyltransferase (EC 2.1.3.3), encoded by YP_026185.1.
- H+ + Ornithine => CO2 + Putrescine in the cytosol. Ornithine Decarboxylase (EC 4.1.1.17), encoded by NP_415220.1 or NP_417440.4.
- S-Adenosyl-L-methionine + H+ => S-Adenosylmethioninamine + CO2 in the cytosol. Adenosylmethionine decarboxylase (EC 4.1.1.50), encoded by NP_414662.1.
- L-Arginine + H+ => Agmatine + CO2 in the periplasm. Arginine decarboxylase (EC 4.1.1.19), encoded by NP_417413.1.
- ATP + CO2 + Ammonium <=> ADP + Carbamoyl phosphate + 2 H+ in the cytosol. Carbamate kinase (EC 2.7.2.2), encoded by NP_414857.1 or NP_415054.1 or NP_417350.1.
- Gamma-glutamyl-gamma-butyraldehyde + H2O + Nicotinamide adenine dinucleotide phosphate <=> Gamma-glutamyl-gamma aminobutyric acid + 2 H+ + Nicotinamide adenine dinucleotide phosphate - reduced in the cytosol. Gamma-glutamyl-gamma aminobutyric acid dehydrogenase (EC 1.2.1.-), encoded by NP_415816.1.
- Gamma-glutamyl-gamma aminobutyric acid + H2O => 4-Aminobutanoate + L-Glutamate in the cytosol. Gamma-glutamyl-gamma-aminobutyric acid hydrolase (EC 3.5.1.94), encoded by NP_415814.4.
- L-Glutamine + H2O => L-Glutamate + Ammonium in the periplasm. Glutaminase (EC 1.4.1.13, 1.4.7.1, 3.5.1.2, 3.5.1.38, 4.3.3.6, 6.3.4.2, 6.3.5.2, 6.3.5.4, 6.3.5.5), encoded by NP_417432.1.